Pathway figure: Progress of tumor-associated macrophages in the epithelial-mesenchymal transition of tumor
Paper: Progress of tumor-associated macrophages in the epithelial-mesenchymal transition of tumor. Xiaoxiao Li, et al. Front Oncol. 2022;12:911410. PMC9366252, F3
Candidate Homo sapiens genes, from OCR of the figure and alias matching: TGFBR1, TGFBR3, SMAD4, SMAD2, SMAD3, TAM, JUN, APC, CTNNB1, CDH1, CDH2, VTN, MTOR
Candidate Mus musculus genes, from OCR of the figure and alias matching: Tgfbr1, Tgfbr3, Smad4, Smad2, Smad3, ras, Jun, Apc, Ctnnb1, Cdh1, Cdh2, Vtn, Mtor

Caption: Schematic diagram of signal pathways in which TAMs promotes EMT in tumor cells. TAMs activate EMT- IF by secreting various factors, such as TGF-β, TNF-α, and IL-8, which act on intracellular related signaling pathways, including TGF-β- SMAD signaling pathway, MAPK signaling pathway, WNT-β-Catenin signaling pathway, NF-KB signaling pathway, and PI3K-AKT signaling pathway. EMT-IF can inhibit the expression of epithelial cell markers and promote the expression of mesenchymal cell markers, which leads to EMT in tumor cells.
